Fer: innate immunity interactions
Curated in InnateDB. Organism: Mus musculus.

Cttn physically associates with Fer (physical association). coimmunoprecipitation, fibroblast, embryo, PMID 10921917
Cttn physically associates with Fer (physical association). coimmunoprecipitation, fibroblast, embryonic fibroblast cell line, PMID 9722593